# cyclobutadipyrimidine (in DNA) pyrimidine-lyase
KEGG reaction R00034

[Equation]
Cyclobutadipyrimidine <=> 2 Pyrimidine 5'-deoxynucleotide

[Compounds]
  Cyclobutadipyrimidine (C03103)
  Pyrimidine 5'-deoxynucleotide (C08249, C9H14N2O6P)

[Enzymes]
  deoxyribodipyrimidine photo-lyase (EC 4.1.99.3)

[Comment]
  general reaction (see R08765)
